# STX11
Type: protein
Organism: Homo sapiens
Identifier: O75558
Protein name: Syntaxin-11

Targets:
- STX11 up-regulates Platelet_degranulation (phenotype) (indirect). PMID 22767500
- STX11 is a component of STX11-SNAP23 SNARE complex (complex). PMID 22767500
- STX11 is a component of STX11-VAMP8 SNARE complex (complex). PMID 22767500